Automatic matches of the figure's words to Homo sapiens gene names (unchecked): HK2, GAPDH, PFKFB3, PGK1, PGM1, STAT3, PHGDH, F2

Caption: The pathways and regulation of glycolysis, the TCA cycle, and oxidative phosphorylation. The figure shows glucose metabolism from its uptake into the cell, the metabolic pathways, including the glycolytic pathway in the cell cytoplasms, the tricarboxylic acid cycle, and the mitochondrial oxidative phosphorylation, and its regulatory enzymes and metabolites. Abbreviations: 1, 3BPG, 1, 3-bisphosphoglycerate; 2PG, 2-phosphoglycerate; 3PG, 3-phosphoglycerate; 3PPyr, 3 phosphopyruvate; 3PSer, 3 phosphoserine; ECAR, extracellular acidification rate; F1, 6BP, fructose-1,6-bisphosphate; F6P, fructose-6-phosphate; G3P, glyceraldehyde-3-phosphate; G6P, glucose-6-phosphate; GAPDH, glyceraldehyde 3-phosphate dehydrogenase; HIF1, hypoxia-induced transcription factor 1; HK2, hexokinase 2; LDH, lactate dehydrogenase; MCT4, monocarboxylate transporter 4; MPC1, mitochondrial pyruvate carrier 1; OCR, oxygen consumption rate; PDH, pyruvate dehydrogenase; PDK, pyruvate dehydrogenase kinase; PEP, phosphoenolpyruvate; PFK1, phosphofructokinase 1; PFKFB3, 6-phosphofructo-2-kinase/fructose-2,6-biphosphatase 3; PGM1, phosphoglucomutase 1; PHGDH, phosphoglycerate dehydrogenase; PK, pyruvate kinase; ROS, reactive oxygen species; TPI, triosephosphate isomerase.
Paper: Metabolic reprogramming in epithelial ovarian cancer. Chalaithorn Nantasupha, et al. Am J Transl Res. 2021;13(9):9950-9973. PMC8507042, F1
Pathway figure: Metabolic reprogramming in epithelial ovarian cancer
